Pathway figure: Live Cell Assays for the Assessment of Antioxidant Activities of Plant Extracts
Paper: Live Cell Assays for the Assessment of Antioxidant Activities of Plant Extracts. Christophe Furger. Antioxidants (Basel). 2021 Jun;10(6):944. PMC8230623, F4

Caption: Luciferase gene reporter assay based on the activation of the Nrf2/ARE signaling pathway. (1) Constitutive proteasome degradation of Nrf2 protein is inhibited by inducers acting on KEAP1 stress sensors (cysteines), leading to free cytosolic Nrf2; (2) Nrf2 is transferred to the nucleus where it activates antioxidant response element (ARE)-dependent gene transcription; (3) expression of luciferase as gene reporter; (4) luciferase-dependent formation of luminescent oxyluciferin from luciferin after cell lysis.
